The proposed biosynthetic pathway for the cotton TAs (left branch) and cadalene derivatives (right branch)
Antisense Suppression of a (+)-δ-Cadinene Synthase Gene in Cotton Prevents the Induction of This Defense Response Gene during Bacterial Blight Infection But Not Its Constitutive Expression. Belinda J. Townsend, et al. Plant Physiol. 2005 May;138(1):516-528. PMC1104203, F1

The proposed biosynthetic pathway for the cotton TAs (left branch) and cadalene derivatives (right branch). DHC, 2,7-dihydroxycadalene. Dashed lines indicate several reactions are involved.
